Transport systems of one family in the Transporter Classification Database (Auxiliary transport proteins).

Protein: CRYL1 (Q9Y2S2) - Lambda-crystallin homolog - Homo sapiens (Human)

Name of this entry: Family 8.A.267 (TC 8.A.267).